An enzyme

[Reaction]
  carbamoyl phosphate + decarbamoylnovobiocin = phosphate + novobiocin

[Reactions in KEGG]
  Decarbamoylnovobiocin + Carbamoyl phosphate <=> Novobiocin + Orthophosphate (R06772)

[Substrates]
  carbamoyl phosphate; decarbamoylnovobiocin

[Products]
  phosphate; novobiocin

[Pathways]
  Novobiocin biosynthesis (map00401)
  Metabolic pathways (map01100)
  Biosynthesis of secondary metabolites (map01110)

Name of this enzyme: decarbamoylnovobiocin carbamoyltransferase
EC 2.1.3.12
Class: Transferases > Transferring one-carbon groups > Carboxy- and carbamoyltransferases
Systematic name: carbamoyl phosphate:decarbamoylnovobiocin 3''-O-carbamoyltransferase
Also called: novN (gene name)

[Comment]
  The enzyme catalyses the last step in the biosynthesis of the aminocoumarin antibiotic novobiocin. The reaction is activated by ATP [1].

[Orthologs]
  decarbamoylnovobiocin carbamoyltransferase (novN, K12713)

[History]
  EC 2.1.3.12 created 2013

[References]
  Freel Meyers CL et al. Characterization of NovP and NovN: completion of novobiocin biosynthesis by sequential tailoring of the noviosyl ring. Angew Chem Int Ed Engl 43:67-70 (2004) PMID:14694473
  Gomez Garcia I et al. Crystallization and preliminary X-ray analysis of the O-carbamoyltransferase NovN from the novobiocin-biosynthetic cluster of Streptomyces spheroides. Acta Crystallogr Sect F Struct Biol Cryst Commun 64:1000-2 (2008) PMID:18997325
